Ortholog: succinate dehydrogenase subunit C
KEGG ortholog K25996
Symbol: frdC, fdrC

[Reactions catalysed]
Quinone + Succinate <=> Hydroquinone + Fumarate (R02164)

[Pathways]
Citrate cycle (TCA cycle) (map00020)
Oxidative phosphorylation (map00190)
Pyruvate metabolism (map00620)
Butanoate metabolism (map00650)
Carbon fixation pathways in prokaryotes (map00720)
Metabolic pathways (map01100)
Biosynthesis of secondary metabolites (map01110)
Microbial metabolism in diverse environments (map01120)

[Cross-references]
COG: COG2009

[References]
Simon J et al. Deletion and site-directed mutagenesis of the Wolinella succinogenes fumarate reductase operon. Eur J Biochem 251:418-26 (1998) PMID:9492313
Guan HH et al. Structural insights into the electron/proton transfer pathways in the quinol:fumarate reductase from Desulfovibrio gigas. Sci Rep 8:14935 (2018) PMID:30297797
